SHC-related events triggered by IGF1R

Organism: Homo sapiens
Source: Reactome R-HSA-2428933

Parent pathway: IGF1R signaling cascade

Phosphorylated IGF1R binds and phosphorylates SHC1 (reviewed in Pavelic et al. 2007, Chitnis et al. 2008, Maki et al. 2010, Parrella et al. 2010, Siddle et al. 2012). Phosphorylated SHC then binds GRB:SOS, which activates RAS-RAF-MAPK signaling.
PMID: 17598937, 20098959, 20975071, 22649417, 18927274

Steps in order:

Step 1: IGF1,2:p-Y1161,1165,1166-IGF1R binds SHC1
SHC binds the NPEY-juxtamembrane motif of the phosphorylated insulin-like growth factor receptor (IGF1R) (Giorgetti et al. 1994, Tartare-Deckert et al. 1995).
Inputs: IGF1,2:p-3Y-IGF1R + SHC1
Outputs: IGF1,2:p-3Y-IGF1R:SHC1
Compartment: plasma membrane
Where:
  IGF1,2:p-3Y-IGF1R = complex of IGF1,2, p-Y1161,1165,1166-IGF1R
  IGF1,2 = any of IGF1, IGF2(25-91)
  p-Y1161,1165,1166-IGF1R = complex of 2 p-Y1161,Y1165,Y1166-IGF1R(741-1367), 2 IGF1R(31-736)
  p-Y1161,Y1165,Y1166-IGF1R(741-1367): with O4'-phospho-L-tyrosine at 1161, O4'-phospho-L-tyrosine at 1165, O4'-phospho-L-tyrosine at 1166
  SHC1 = any of SHC1(156-583), SHC1-2, SHC1(1-583)
  IGF1,2:p-3Y-IGF1R:SHC1 = complex of IGF1,2:p-3Y-IGF1R, SHC1
PMID: 8033892, 7559507
Follows, from another pathway: IGF1,2:IGF1R autophosphorylates (in Signaling by Type 1 Insulin-like Growth Factor 1 Receptor (IGF1R))
Followed by: step 2

Step 2: IGF1R phosphorylates SHC1
The phosphorylated IGF1R phosphorylates SHC1 (Giorgetti et al. 1994, Hernandez-Sanchez et al. 1995, Kim et al. 1998). Phosphorylation of SHC1 is sustained whereas phosphorylation of IRS2 by IGF1R is transient (Kim et al. 1998).
Inputs: IGF1,2:p-3Y-IGF1R:SHC1 [plasma membrane] + 3 ATP [cytosol]
Outputs: 3 ADP [cytosol] + IGF1,2:p-3Y-IGF1R:p-3Y-SHC1 [plasma membrane]
Enzyme or catalyst: IGF1,2:p-3Y-IGF1R:SHC1 [plasma membrane], protein tyrosine kinase activity (active unit: p-Y1161,1165,1166-IGF1R) (EC 2.7.10.2)
Where:
  IGF1,2:p-3Y-IGF1R:p-3Y-SHC1 = complex of IGF1,2:p-3Y-IGF1R, p-3Y-SHC1
  p-3Y-SHC1 = any of p-Y349,Y350,Y427-SHC1-1, p-Y194,Y195,Y272-SHC1-3, p-Y239,Y240,Y317-SHC1-2
  p-Y349,Y350,Y427-SHC1-1: with O4'-phospho-L-tyrosine at 349, O4'-phospho-L-tyrosine at 350, O4'-phospho-L-tyrosine at 427
  p-Y194,Y195,Y272-SHC1-3: with O4'-phospho-L-tyrosine at 194, O4'-phospho-L-tyrosine at 195, O4'-phospho-L-tyrosine at 272
  p-Y239,Y240,Y317-SHC1-2: with O4'-phospho-L-tyrosine at 239, O4'-phospho-L-tyrosine at 240, O4'-phospho-L-tyrosine at 317
PMID: 9852124, 8033892, 7493944
Followed by: step 3

Step 3: p-3Y-SHC1 dissociates from IGF1R
Release of tyrosine-phosphorylated SHC from IGF1R triggers a cascade of signalling events via SOS, RAF and the MAP kinases.
Inputs: IGF1,2:p-3Y-IGF1R:p-3Y-SHC1 [plasma membrane]
Outputs: IGF1,2:p-3Y-IGF1R [plasma membrane] + p-3Y-SHC1 [cytosol]
PMID: 9852124, 8033892, 7493944
Followed by: step 4

Step 4: GRB2-1:SOS1 binds p-3Y-SHC1
Phosphorylated SHC1 recruits the SH2 domain of the adaptor protein GRB2, which is in a complex with SOS, an exchange factor for p21ras and RAC. Besides SOS, the GRB2 SH3 domain can associate with other intracellular targets, including GAB1. Erk and Rsk mediated phosphorylation results in dissociation of the SOS-GRB2 complex. This may explain why Erk activation through Shc and SOS-GRB2 is transient. Inactive p21ras-GDP is found anchored to the plasma membrane by a farnesyl residue. As Shc is phosphorylated by the the stimulated receptor near to the plasma membrane, the SOS-GRB2:Shc interaction brings the SOS enzyme into close proximity to p21ras.
Inputs: GRB2-1:SOS1 + p-3Y-SHC1
Outputs: GRB2-1:SOS1:p-3Y-SHC1
Compartment: cytosol
Where:
  GRB2-1:SOS1 = complex of GRB2-1, SOS1
  GRB2-1:SOS1:p-3Y-SHC1 = complex of GRB2-1:SOS1, p-3Y-SHC1
PMID: 8810325
Follows, from another pathway: GRB2-1 binds SOS1 (in GRB2 events in EGFR signaling)
Followed by: step 5

Step 5: GRB2-1:SOS1:p-3Y-SHC1 mediated nucleotide exchange of RAS
SOS promotes the formation of GTP-bound RAS, thus activating this protein. RAS activation results in activation of the protein kinases RAF1, B-Raf, and MAP-ERK kinase kinase (MEKK), and the catalytic subunit of PI3K, as well as of a series of RALGEFs. The activation cycle of RAS GTPases is regulated by their interaction with specific guanine nucleotide exchange factors (GEFs) and GTPase-activating proteins (GAPs). GEFs promote activation by inducing the release of GDP, whereas GAPs inactivate RAS-like proteins by stimulating their intrinsic GTPase activity.
Inputs: p21 RAS:GDP [plasma membrane] + GTP [cytosol]
Outputs: GDP [cytosol] + p21 RAS:GTP [plasma membrane]
Enzyme or catalyst: GRB2-1:SOS1:p-3Y-SHC1 [cytosol], guanyl-nucleotide exchange factor activity (active unit: SOS1)
Where:
  p21 RAS:GDP = complex of GDP, mature p21 RAS
  mature p21 RAS = any of S-Farn-Me-PalmS KRAS4A, S-Farn-Me PalmS NRAS, S-Farn-Me-2xPalmS HRAS, S-Farn-Me KRAS4B
  S-Farn-Me-PalmS KRAS4A: with S-farnesyl-L-cysteine methyl ester at 186, S-palmitoyl-L-cysteine at 180
  S-Farn-Me PalmS NRAS: with S-farnesyl-L-cysteine methyl ester at 186, S-palmitoyl-L-cysteine at 181
  S-Farn-Me-2xPalmS HRAS: with S-farnesyl-L-cysteine methyl ester at 186, S-palmitoyl-L-cysteine at 181, S-palmitoyl-L-cysteine at 184
  S-Farn-Me KRAS4B: with S-farnesyl-L-cysteine methyl ester at 185
  p21 RAS:GTP = complex of GTP, mature p21 RAS
PMID: 9690470

Participating genes (9): GRB2, HRAS, IGF1, IGF1R, IGF2, KRAS, NRAS, SHC1, SOS1